MNXR206896: reaction in the MetaNetX namespace

Reaction: Sm (D18:1/14:0), Sphingomyelin (MNXM1560746) [side 1] = Sm (D18:1/14:0), Sphingomyelin (MNXM1560746) [side 2]
Mass and charge balanced. Transport between compartments.

The same reaction in each source database:
- VMH SPHMYLN18114_hs_SECt: Sm (D18:1/14:0), Sphingomyelin [cytosol] => Sm (D18:1/14:0), Sphingomyelin [extracellular]
- VMH SPHMYLN18114_hs_t1: Sm (D18:1/14:0), Sphingomyelin [extracellular] => Sm (D18:1/14:0), Sphingomyelin [cytosol]
